Type: peptide

Targets:
1. Kv1.3 [KCNA3] (channel blocker; pKd 12.3; human; PMID 22540187)
2. Kv1.3 [KCNA3] (channel blocker; pKd 11.5; human; PMID 22540187)

Ligand: Vm24